a cis,cis-delta17,35-3-oxo-C54:2-[acp] (cpd28411) in ModelSEED biochemistry

formula C68H126N3O10PR2S, charge 0; SMILES *[NH2+][C@@H](COP(=O)([O-])OCC(C)(C)[C@@H](O)C(=O)NCCC(=O)NCCSC(=O)CC(=O)CCCCCCCCCCCCC/C=C\CCCCCCCCCCCCCCCC/C=C\CCCCCCCCCCCCCCCCCC)C(*)=O

Synonyms: cis-cis-D17-35-3-oxo-C54-2-ACPs

MetaCyc cis-cis-D17-35-3-oxo-C54-2-ACPs

Formed in:
- Malonyl-acyl-carrierprotein- + a cis,cis-delta15,33-C52:2-[acp] <=> CO2 + Holo-ACP-Synthases + a cis,cis-delta17,35-3-oxo-C54:2-[acp] (rxn26722, EC 2.3.1.179)
- Malonyl-acyl-carrierprotein- + a cis,cis-delta15,33-C52:2-[acp] <=> CO2 + ACP + a cis,cis-delta17,35-3-oxo-C54:2-[acp] (rxn48232)
Consumed in:
- NADPH + H+ + a cis,cis-delta17,35-3-oxo-C54:2-[acp] <=> NADP + a cis,cis-delta17,35-3-hydroxyC54:2-[acp] (rxn26581, EC 1.1.1.100)